Organism: Homo sapiens

Regulation collected from pathway and interaction resources:
MYC (Myc proto-oncogene protein) activates [this gene product] [SPIKE; PMID 17093053]
AR (Androgen receptor) regulates transcription of [this gene product] [HTRIdb; PMID 20610535]
FOXP3 (Forkhead box protein P3) regulates transcription of [this gene product] [HTRIdb; PMID 20554955]

Intercellular roles and location: intracellular, transmembrane, transmembrane predicted

Target: GOLIM4
Identifier: O00461
Protein name: Golgi integral membrane protein 4